Relations of Homo sapiens RPS13 in Comparative Toxicogenomics Database, through Pathway Commons
Gene-to-gene relations here were derived automatically, often by joining two papers through a shared chemical. They need not mean that one gene acts on the other.

RPS13 has its expression controlled by FGF2 [PMID 37664457]; NAT10 [PMID 35877022].
RPS13 has its state changed by AQP7 [PMID 11972053, 32406909]; AQP9 [PMID 11972053, 19341753, 32406909]; AS3MT [PMID 28537708, 32406909]; CTSL [PMID 23968587, 32406909]; GSTO1 [PMID 16930657, 32406909]; OGA; PNP [PMID 12928150, 19248796, 32406909]; SLCO1B1 [PMID 16479312, 32406909].
RPS13 is affected by (-)-epigallocatechin 3-gallate [PMID 31195006]; 17beta-estradiol [PMID 23019147]; 2,2',4,4'-Tetrabromodiphenyl ether [PMID 31675489]; 2,4-dibromophenyl 2,4,6-tribromophenyl ether [PMID 31675489]; 3,3',5,5'-tetrabromobisphenol A [PMID 31675489]; 4,4'-sulfonyldiphenol [PMID 34186270]; Bisphenol B [PMID 34186270]; FR900359 [PMID 37730182]; Zinc deficiency [PMID 22171008]; all-trans-4-oxoretinoic acid [PMID 15982314]; all-trans-retinoic acid [PMID 15982314]; aristolochic acid A [PMID 33212167]; arsenite(3-) [PMID 32406909]; artenimol; azoxystrobin [PMID 33512557]; bisphenol A [PMID 29275510, 30903817, 33376534, 34186270, 35598803, 37567409 and 1 more]; bisphenol F [PMID 34186270]; cadmium atom [PMID 35301059]; chloropicrin [PMID 26352163]; crocidolite asbestos [PMID 29553831]; deguelin [PMID 33512557]; disodium selenite [PMID 18175754]; enzyme inhibitor [PMID 23301498]; fenpyroximate [PMID 33512557]; ivermectin [PMID 32959892].
RPS13 is affected by perfluorooctanoic acid [PMID 26879310]; pesticide [PMID 28396702]; picoxystrobin [PMID 33512557]; pyrimidifen [PMID 33512557]; ribonucleotide; rotenone [PMID 33512557]; sodium arsenite [PMID 30528433]; ursodeoxycholic acid [PMID 18422935]; valproic acid [PMID 29154799].
RPS13 is in a complex with G3BP1.